EC 3.1.8.1: aryldialkylphosphatase

Reaction catalysed:
- An aryl dialkyl phosphate + H2O = dialkyl phosphate + an aryl alcohol
Other names: A-esterase; aryltriphosphatase; paraoxonase; paraoxon hydrolase; phosphotriesterase
Comments:
- Acts on organophosphorus compounds (such as paraoxon) including esters of phosphonic and phosphinic acids.
- Inhibited by chelating agents.
- Previously regarded as identical with EC 3.1.1.2.
Class: Hydrolases (EC 3.-.-.-) > Acting on ester bonds (EC 3.1.-.-) > Phosphoric triester hydrolases (EC 3.1.8.-)
Rhea reactions: paraoxon + H2O = diethylphosphate + 4-nitrophenol + 2 H(+) (RHEA:18053)
Cofactors recorded on its proteins: Ca(2+) (10), Zn(2+) (2), Mn(2+) (1), Co(2+) (1), Fe cation (1)

Swiss-Prot proteins (15 in 11 organisms):
- Alteromonas sp: pepQ (Q44238)
- Brevundimonas diminuta (Pseudomonas diminuta): opd (P0A434)
- Gallus gallus (Chicken): PON2 (Q90952)
- Homo sapiens (Human): PON1 (P27169), PON3 (Q15166)
- Meleagris gallopavo (Wild turkey): PON2 (Q91090)
- Mus musculus (Mouse): Pon1 (P52430), Pon3 (Q62087)
- Oryctolagus cuniculus (Rabbit): PON1 (P27170), PON3 (Q9BGN0)
- Rattus norvegicus (Rat): Pon1 (P55159), Pon3 (Q68FP2)
- Saccharolobus solfataricus (Sulfolobus solfataricus): are (B5BLW5)
- Saccharolobus solfataricus (strain ATCC 35092 / DSM 1617 / JCM 11322 / P2) (Sulfolobus solfataricus): php (Q97VT7)
- Sphingobium fuliginis (strain ATCC 27551): opd (P0A433)
